Organism: Homo sapiens
Assembly: Heterotrimer

Components:
- manganese(2+) (CHEBI:29035), 2 copies
- GTP(4-) (CHEBI:37565), 1 copy
- MRAS (Ras-related protein M-Ras, UniProt O14807), 1 copy
- PPP1CC (Serine/threonine-protein phosphatase PP1-gamma catalytic subunit, UniProt P36873), 1 copy
- SHOC2 (Leucine-rich repeat protein SHOC-2, UniProt Q9UQ13), 1 copy

Disease: RASopathy [EFO:1001502]: Developmental syndrome caused by germline mutations in genes that alter the RAS subfamily and mitogen-activated protein kinases that control signal transduction. Known rasopathies include Noonan syndrome, LEOPARD syndrome, Colstello syndrome, neurofibromatosis type 1 and autoimmune lymphoproliferative syndrome. RASopathy syndromes are characterized by congenital cardiac, skeletal, and cognitive deficits.; Cancer [MONDO:0004992]: A tumor composed of atypical neoplastic, often pleomorphic cells that invade other tissues. Malignant neoplasms often metastasize to distant anatomic sites and may recur after excision. The most common malignant neoplasms are carcinomas (adenocarcinomas or squamous cell carcinomas), Hodgkin and non-Hodgkin lymphomas, leukemias, melanomas, and sarcomas.
EC: 3.1.3.16
Rhea reactions: RHEA:47004, RHEA:20629, RHEA:53988, RHEA:12849
PDB structures: 7SD0
Evidence: physical interaction evidence used in manual assertion (ECO:0000353); emdb:EMD-25044
References: PMID 35831509, PMID 35830882, PMID 35768504

Complex: SHOC2-MRAS-PPP1CC complex
Complex Portal accession: CPX-25720
Also called: SMP complex; KIAA0862-RRAS3-PPP1CC complex

Holophosphatase complex which dephosphorylates members of RAF family proteins, RAF1 (P04049), BRAF (P15056) and ARAF (P10398) at key inhibitory phosphorylation sites Ser-259, Ser-365 and Ser-214, respectively, while eliminating inhibitory phosphorylation on RAF family proteins to potentiate MAPK signalling. Functions as a key regulator of RTK-RAS signalling, a pathway which regulates cell proliferation and survival through the MAP kinase cascade. Mutations mapped to protein-protein interfaces in the complex impair complex formation and stabilization. Gain-of-function and loss-of-function mutations in SHOC2 are linked to driving RASopathy and RAS-driven cancers.

Properties: Tripartite molecular structure in which a crescent-shaped SHOC2 acts as a scaffolding component to bind PPP1CC and MRAS through its Leucine-rich repeat region, and SHOC2 further interacts with a cryptic RVxF binding pocket in the N-terminal disordered region of PPP1CC. Initial complex formation is mediated by SHOC2-PPP1CC interactions and is stabilized by binding of GTP-loaded MRAS. MRAS activation leads to membrane localization of the SMP complex and dephosphorylation of RAF family proteins.

Gene Ontology: cytoplasm (GO:0005737); positive regulation of Ras protein signal transduction (GO:0046579); protein phosphatase type 1 complex (GO:0000164); protein serine/threonine phosphatase activity (GO:0004722)